EC 2.3.1.207: beta-ketodecanoyl-[acyl-carrier-protein] synthase

Class: Transferases (EC 2.-.-.-) > Acyltransferases (EC 2.3.-.-) > Transferring groups other than amino-acyl groups (EC 2.3.1.-)
Reaction catalysed:
- octanoyl-CoA + malonyl-[ACP] + H(+) = 3-oxodecanoyl-[ACP] + CO2 + CoA
Rhea reactions: octanoyl-CoA + malonyl-[ACP] + H(+) = 3-oxodecanoyl-[ACP] + CO2 + CoA (RHEA:42264)
Comments:
- This enzyme, which has been characterized from the bacterium Pseudomonas aeruginosa PAO1, catalyzes the condensation of octanoyl-CoA, obtained from exogenously supplied fatty acids via beta-oxidation, with malonyl-[acp], forming 3-oxodecanoyl-[acp], an intermediate of the fatty acid elongation cycle.
- The enzyme provides a shunt for beta-oxidation degradation intermediates into de novo fatty acid biosynthesis.
Pathways recorded on its proteins:
- Lipid metabolism; fatty acid biosynthesis (1)

Swiss-Prot proteins (1 in 1 organisms):
- Pseudomonas aeruginosa (strain ATCC 15692 / DSM 22644 / CIP 104116 / JCM 14847 / LMG 12228 / 1C / PRS 101 / PAO1): PA3286 (Q9HYV7)
